# Harlequin Fetus
Organism: Homo sapiens
Source: DisGeNet, disease

Members (9):
- ABCA12, ALOX12B, ALOXE3, CYP4F22, LIPN, NIPAL4, SDR9C7, SULT2B1, TGM1